Organism: Arabidopsis thaliana

Receptors in cell-cell communication lists:
1. AT1G08590: listed by PlantPhoneDB; from STRING
2. AT4G28650: listed by PlantPhoneDB; from STRING
3. BAM1 (Leucine-rich repeat receptor-like serine/threonine-protein kinase BAM1): listed by PlantPhoneDB; from literature
4. BAM2 (Leucine-rich repeat receptor-like serine/threonine-protein kinase BAM2): listed by PlantPhoneDB; from literature
5. CLV1 (Receptor protein kinase CLAVATA1): listed by PlantPhoneDB; from STRING
6. PXY: listed by PlantPhoneDB; from STRING

Ligand: CLE42
Protein name: CLAVATA3/ESR (CLE)-related protein 42